PWP2: innate immunity interactions
Curated in InnateDB. Organism: Homo sapiens.

EEB physically associates with PWP2 (physical association). anti bait coimmunoprecipitation, epithelial cell, prostate gland, PMID 24457600
RNF2 (RING1B) physically associates with PWP2 (physical association). anti bait coimmunoprecipitation, epithelial cell, prostate gland, PMID 24457600